hsa-miR-506-3p
Homo sapiens, miRTarBase

Content: experimentally tested microRNA to target interactions; genes are those of the organism named

Repressed targets with strong evidence (27):
- BCAT1 (branched chain amino acid transaminase 1): Luciferase reporter assay, qRT-PCR, Western blotting (site AGACUGAGGGUCUUGUGCCUUAU); PMID 32273770
- CD151 (CD151 molecule (Raph blood group)): Luciferase reporter assay, qRT-PCR, Western blot (site CAGAGGCAGCUUCAAGUGCCUUUUGCUG); PMID 23717581
- CDH2 (cadherin 2): Luciferase reporter assay; PMID 25230372
- CDK4 (cyclin dependent kinase 4): Immunohistochemistry, Luciferase reporter assay, Microarray, qRT-PCR, Western blot (site CAGAGAUUACUUUGCUGCCUUAA, CAGAGAUUACUUUGC------AA); PMID 24604117
- CDK6 (cyclin dependent kinase 6): Immunohistochemistry, Luciferase reporter assay, Microarray, qRT-PCR, Western blot (site CUGUGCUUAUUUCUAGUGCCUUG, CUGUGCUUAUUUCUA-------G); PMID 24604117
- COTL1 (coactosin like F-actin binding protein 1): Luciferase reporter assay, qRT-PCR, Western blot; PMID 27893417
- DNMT3B (DNA methyltransferase 3 beta): Mass spectrometry, Western blot; PMID 26497367
- ETS1 (ETS proto-oncogene 1, transcription factor): Luciferase reporter assay, qRT-PCR, Western blot, Immunohistochemistry (site UGCAGGUGCCUUAAUGAAG, 5'AUCUUUUGGAUGCAGGUGCCUUAAUGAAGCUCU3'); PMID 26362716
- EZH2 (enhancer of zeste 2 polycomb repressive complex 2 subunit): Luciferase reporter assay, qRT-PCR, Western blotting (site CUCCUCUGAAACAGCUGCCUUAG); PMID 34288823
- FLOT1 (flotillin 1): Luciferase reporter assay, qRT-PCR; PMID 25793370
- FOXQ1 (forkhead box Q1): Luciferase reporter assay, qRT-PCR, Western blot (site AUCUCCAUCAAACGUGCCUUA, AUCUCCAUCAAACGUGCGAAA); Luciferase reporter assay, qRT-PCR, Western blot (site AUCUCCAUCAAACGUGCCUUA , AUCUCCAUCAAACCACGGAAA ); PMID 26935526, 25856555
- FXN (frataxin): Luciferase reporter assay; PMID 23382970
- GLI3 (GLI family zinc finger 3): Luciferase reporter assay, Western blot; PMID 24608427
- IQGAP1 (IQ motif containing GTPase activating protein 1): Luciferase reporter assay, qRT-PCR, Western blot; PMID 26398880
- PACRGL (parkin coregulated like): Luciferase reporter assay, Western blotting, Immunofluorescence, qRT-PCR; PMID 32713345
- PENK (proenkephalin): Luciferase reporter assay, Western blotting, qRT-PCR; PMID 34062009
- PIM3 (Pim-3 proto-oncogene, serine/threonine kinase): Luciferase reporter assay, qRT-PCR, Western blot; PMID 26238203
- RAD17 (RAD17 checkpoint clamp loader component): Luciferase reporter assay, Western blotting, qRT-PCR (site GUGCCUU); PMID 35924161
- ROCK1 (Rho associated coiled-coil containing protein kinase 1): Luciferase reporter assay, qRT-PCR, Western blot (site 5'CAUUGUCCUUUUAGUGCCUUA3', 5'CAUUGUCCUUUUACACGGAAA3'); PMID 26474697
- SNAI1 (snail family transcriptional repressor 1): Immunofluorescence, Immunohistochemistry, In situ hybridization, Luciferase reporter assay, Microarray, qRT-PCR, Western blot; PMID 23410973
- SNAI2 (snail family transcriptional repressor 2): Immunohistochemistry, Luciferase reporter assay, qRT-PCR, Western blot (site CAGACGCGAACUCAGGUGCCUUA, GCCAAUUAACAGUAUGUGCCUUG); Luciferase reporter assay, qRT-PCR, Western blot (site CAGACGCGAACUCAGGUGCCUUA); PMID 25707493, 23717581
- SPHK1 (sphingosine kinase 1): Luciferase reporter assay, qRT-PCR, Western blot, Luciferase reporter assay and western blot (site CCUGGGCCGCGCUGUGCCUUA, CCUGGGCCGCGCUUCUAAGGC); Luciferase reporter assay, qRT-PCR, Western blot (site GUGCCUU); PMID 27065335, 26549227
- SRSF6 (serine and arginine rich splicing factor 6): Luciferase reporter assay, Western blotting, Immunofluorescence, qRT-PCR (site AGAUGAGUCUUCCCACGGAAUG); PMID 33905374
- TCF3 (transcription factor 3): Luciferase reporter assay, qRT-PCR (site CAGAGAAGAAAAAAAUGCCUUAA, CAGCGCCGCCCCCCCUGCCUCAA); PMID 27538704
- VIM (vimentin): Luciferase reporter assay, qRT-PCR, Western blot (site GAAACAGCUUUCAAGUGCCUUU); Luciferase reporter assay (site AGAAACAGCUUUCAAGUGCCUUU); PMID 23717581, 25230372
- WNK1 (WNK lysine deficient protein kinase 1): Luciferase reporter assay, qRT-PCR, Western blot; PMID 24469051
- YAP1 (Yes1 associated transcriptional regulator): Luciferase reporter assay, qRT-PCR, Western blot (site acUUUUCUAAAUGUAGUGCCUUu); Luciferase reporter assay, Western blot (site ACUUUUCUAAAUGUAGUGCCUUU); PMID 25846731, 26550114

Weak evidence from HITS-CLIP, PMID 19536157 (4):
B4GALNT3 DLEU1 FSTL3 SNED1

Weak evidence from HITS-CLIP, PMID 21572407 (1):
- COL13A1 (collagen type XIII alpha 1 chain)

Weak evidence from HITS-CLIP, PMID 23313552 (4):
- USP9Y (ubiquitin specific peptidase 9 Y-linked)
- PLLP (plasmolipin)
- BAHD1 (bromo adjacent homology domain containing 1)
- MAN2B2 (mannosidase alpha class 2B member 2)

Weak evidence from HITS-CLIP, PMID 23824327 (13):
ADRB3 BLOC1S5 UBXN2B CD1D SOX9 ZBTB3 PAK3 NEK9 MED28 GJD2 MYO10 PSMB5 TMEM181

Weak evidence from HITS-CLIP, PMID 27418678 (1):
- ARSD (arylsulfatase D)

Weak evidence from PAR-CLIP, PMID 20371350 (37):
PARP16, MRPL49, CHSY1, PTBP3, CREBRF, KLHL28, SNX13, PCCB, LPCAT3, SCAMP4, RPL19, RO60, GTF2E1, TMEM41A, LYSMD3, OTUD1, ZWINT, GALNT4, NUFIP2, ANP32E, ZNF678, SFT2D3, LRRC1, ZXDA, NCMAP,
SERTAD3, LMNB1, NFIX, SNX18, GXYLT1, DDI2, SPRTN, PTBP1, LRRC58, SDE2, KLHL42, POC1B-GALNT4

Weak evidence from PAR-CLIP, PMID 21572407 (6):
ARHGEF26, EFCAB14, FBXO28, IFNAR2, ZNF460, ZNF507

Weak evidence from PAR-CLIP, PMID 22012620 (4):
- AMOTL1 (angiomotin like 1)
- HEPHL1 (hephaestin like 1)
- TYRP1 (tyrosinase related protein 1)
- ZNF626 (zinc finger protein 626)

Weak evidence from PAR-CLIP, PMID 22100165 (3):
ALG14, HDLBP, TNRC6B

Weak evidence from PAR-CLIP, PMID 22291592 (2):
LRRC40, SLC71A1

Weak evidence from PAR-CLIP, PMID 23446348 (5):
- ACTB (actin beta)
- MYLIP (myosin regulatory light chain interacting protein)
- PI4K2B (phosphatidylinositol 4-kinase type 2 beta)
- SLC16A1 (solute carrier family 16 member 1)
- ZNF772 (zinc finger protein 772)

Weak evidence from PAR-CLIP, PMID 23592263 (16):
SLC71A2, PANK2, ICMT, ZFP69B, RNF41, DDX52, ARHGAP1, CARNMT1, TIPIN, PRR14L, SRP9, PLIN3, ZXDB, MTDH, COMMD5, QRFPR

Weak evidence from PAR-CLIP, PMID 26701625 (6):
- SART3 (spliceosome associated factor 3, U4/U6 recycling protein)
- NFIC (nuclear factor I C)
- ZFP36L1 (ZFP36 like 1 zinc finger CCCH-type)
- STK35 (serine/threonine kinase 35)
- PNPLA2 (patatin like domain 2, triacylglycerol lipase)
- MLLT1 (MLLT1 super elongation complex subunit)

Weak evidence from PAR-CLIP, PMID 27292025 (6):
- GNL3L (G protein nucleolar 3 like)
- SMU1 (SMU1 DNA replication regulator and spliceosomal factor)
- RMDN1 (regulator of microtubule dynamics 1)
- ZCCHC4 (zinc finger CCHC-type containing 4)
- MAGEA12 (MAGE family member A12)
- CDKN1A (cyclin dependent kinase inhibitor 1A)
